Subunit: CLINT1
Organism: Homo sapiens

Complexes listed under this subunit:
CLINT1 x3 [PDB; PDB:2qy7]
CLINT1, VTI1B [PDB; PDB:2v8s]